A pathway in Homo sapiens.

Steps of the pathway:
- Linoleic acid => 9-HpODE (catalysed by ALOX5)
- Linoleic acid => 13-HpODE (catalysed by ALOX15)
- Linoleic acid => 12(13)-EpOME (catalysed by cytochrome P450)
- Linoleic acid => 9(10)-EpOME (catalysed by cytochrome P450)
- 9-HpODE => 9,10,13-TriHOME
- 9-HpODE => 9-HODE
- 9-HpODE => 9,12,13-TriHOME
- 9-HODE => 9-OxoODE
- 9-HODE => 9,12,13-TriHOME
- 13-HpODE => 9,12,13-TriHOME
- 13-HpODE => 13-HODE
- 13-HODE => 13-OxoODE
- 12(13)-EpOME => 12,13-DiHOME (catalysed by sEH (EPHX2))
- 9(10)-EpOME => 9,10-DiHOME (catalysed by sEH (EPHX2))

Gene products (3): EPHX2, ALOX5, ALOX15

Small molecules: 9-HpODE, 13-HODE, cytochrome P450, 13-HpODE, Linoleic acid, 9-HODE, 12(13)-EpOME, 12,13-DiHOME, 9(10)-EpOME, 9,10-DiHOME, 9,12,13-TriHOME, 13-OxoODE, 9-OxoODE, 9,10,13-TriHOME

This is the pathway: Linoleic acid oxylipin metabolism
Homo sapiens pathway, WikiPathways WP5137
Classified as: lipid metabolic pathway; classic metabolic pathway

Linoleic acid (LA) oxylipin metabolism annotated with some of the enzymes involved.

References:
- Gabbs M et al. (2015) Advances in Our Understanding of Oxylipins Derived from Dietary PUFAs. Adv Nutr. PMID 26374175